Relations of Homo sapiens ATP1B2 in HumanCyc, through Pathway Commons
Pathway Commons derived these pairs by rule from the database's reactions. Any PMIDs belong to those reactions, and may not test the pair.

ATP1B2 catalyses a step that follows the step catalysed by HCN1 [PMID 2430951, 2477373, 2559024, 2838329, 8798450, 8918259 and 64 more]; HCN2 [PMID 2430951, 2477373, 2559024, 2838329, 8798450, 8918259 and 64 more]; HCN3 [PMID 2430951, 2477373, 2559024, 2838329, 8798450, 8918259 and 64 more]; HCN4 [PMID 2430951, 2477373, 2559024, 2838329, 8798450, 8918259 and 64 more]; KCNA7 [PMID 2430951, 2477373, 2559024, 2838329, 8798450, 8918259 and 64 more]; KCNAB2 [PMID 2430951, 2477373, 2559024, 2838329, 8798450, 8918259 and 64 more]; KCND1 [PMID 2430951, 2477373, 2559024, 2838329, 8798450, 8918259 and 64 more]; KCNH2 [PMID 2430951, 2477373, 2559024, 2838329, 8798450, 8918259 and 64 more]; KCNH4 [PMID 2430951, 2477373, 2559024, 2838329, 8798450, 8918259 and 64 more]; KCNK10 [PMID 2430951, 2477373, 2559024, 2838329, 8798450, 8918259 and 64 more]; KCNK16 [PMID 2430951, 2477373, 2559024, 2838329, 8798450, 8918259 and 64 more]; KCNK2 [PMID 2430951, 2477373, 2559024, 2838329, 8798450, 8918259 and 64 more]; KCNK6 [PMID 2430951, 2477373, 2559024, 2838329, 8798450, 8918259 and 64 more]; KCNN2 [PMID 2430951, 2477373, 2559024, 2838329, 8798450, 8918259 and 64 more]; KCNN4 [PMID 2430951, 2477373, 2559024, 2838329, 8798450, 8918259 and 64 more]; KCNQ1 [PMID 2430951, 2477373, 2559024, 2838329, 8798450, 8918259 and 64 more]; KCNQ2 [PMID 2430951, 2477373, 2559024, 2838329, 8798450, 8918259 and 64 more]; MFSD4B [PMID 1415574, 2430951, 2477373, 2559024, 2838329, 8798450 and 14 more]; NALCN [PMID 1309946, 1325650, 2430951, 2477373, 2559024, 2838329 and 51 more]; SCLT1; SCN10A [PMID 1309946, 1325650, 2430951, 2477373, 2559024, 2838329 and 51 more]; SCN11A [PMID 1309946, 1325650, 2430951, 2477373, 2559024, 2838329 and 51 more]; SCN1A [PMID 1309946, 1325650, 2430951, 2477373, 2559024, 2838329 and 51 more]; SCN1B [PMID 1309946, 1325650, 2430951, 2477373, 2559024, 2838329 and 51 more]; SCN2A [PMID 1309946, 1325650, 2430951, 2477373, 2559024, 2838329 and 51 more].
ATP1B2 catalyses a step that follows the step catalysed by SCN2B [PMID 1309946, 1325650, 2430951, 2477373, 2559024, 2838329 and 51 more]; SCN3A [PMID 1309946, 1325650, 2430951, 2477373, 2559024, 2838329 and 51 more]; SCN3B [PMID 1309946, 1325650, 2430951, 2477373, 2559024, 2838329 and 51 more]; SCN4A [PMID 1309946, 1325650, 2430951, 2477373, 2559024, 2838329 and 51 more]; SCN4B [PMID 1309946, 1325650, 2430951, 2477373, 2559024, 2838329 and 51 more]; SCN5A [PMID 1309946, 1325650, 2430951, 2477373, 2559024, 2838329 and 51 more]; SCN7A [PMID 1309946, 1325650, 2430951, 2477373, 2559024, 2838329 and 51 more]; SCN9A [PMID 1309946, 1325650, 2430951, 2477373, 2559024, 2838329 and 51 more]; SCNN1A [PMID 1309946, 1325650, 2430951, 2477373, 2559024, 2838329 and 51 more]; SCNN1B [PMID 1309946, 1325650, 2430951, 2477373, 2559024, 2838329 and 51 more]; SCNN1D [PMID 1309946, 1325650, 2430951, 2477373, 2559024, 2838329 and 51 more]; SCNN1G [PMID 1309946, 1325650, 2430951, 2477373, 2559024, 2838329 and 51 more]; SLC10A1 [PMID 2430951, 2477373, 2559024, 2838329, 8132774, 8798450 and 11 more]; SLC17A1 [PMID 2078500, 2430951, 2477373, 2559024, 2838329, 8288239 and 26 more]; SLC17A2 [PMID 8815811, 8833915, 9159180, 10456317, 12750889, 12759754 and 1 more]; SLC17A3 [PMID 8815811, 8833915, 9159180, 10456317, 12750889, 12759754 and 1 more]; SLC1A1 [PMID 2430951, 2477373, 2559024, 2838329, 7521911, 7791878 and 19 more]; SLC1A2 [PMID 2430951, 2477373, 2559024, 2838329, 7521911, 7791878 and 18 more]; SLC1A3 [PMID 2430951, 2477373, 2559024, 2838329, 7521911, 7791878 and 14 more]; SLC1A4 [PMID 8833915, 9159180, 10456317, 11824937, 14502423, 14530974]; SLC1A5 [PMID 8702519, 8833915, 9159180, 10456317, 14530974]; SLC1A6 [PMID 2430951, 2477373, 2559024, 2838329, 7521911, 7791878 and 18 more]; SLC20A1 [PMID 2078500, 2430951, 2477373, 2559024, 2838329, 8041748 and 28 more]; SLC20A2 [PMID 2078500, 2430951, 2477373, 2559024, 2838329, 8288239 and 21 more]; SLC23A1 [PMID 2430951, 2477373, 2559024, 2838329, 8798450, 8833915 and 18 more].
ATP1B2 catalyses a step that follows the step catalysed by SLC23A2 [PMID 2430951, 2477373, 2559024, 2838329, 8798450, 8918259 and 11 more]; SLC24A1 [PMID 2430951, 2477373, 2559024, 2838329, 8798450, 8918259 and 14 more]; SLC28A2 [PMID 2430951, 2477373, 2559024, 2838329, 8798450, 8833915 and 21 more]; SLC34A1 [PMID 2078500, 2430951, 2477373, 2559024, 2838329, 8288239 and 19 more]; SLC34A2 [PMID 2078500, 2430951, 2477373, 2559024, 2838329, 8288239 and 29 more]; SLC34A3 [PMID 2078500, 2430951, 2477373, 2559024, 2838329, 8288239 and 26 more]; SLC38A1 [PMID 1348489, 1376926, 2430951, 2477373, 2559024, 2838329 and 25 more]; SLC38A2 [PMID 1348489, 2430951, 2477373, 2559024, 2838329, 7534987 and 25 more]; SLC38A5 [PMID 2430951, 2477373, 2559024, 2838329, 8798450, 8833915 and 14 more]; SLC44A1; SLC4A10 [PMID 2430951, 2477373, 2559024, 2838329, 8798450, 8833915 and 13 more]; SLC4A11; SLC4A5 [PMID 11788353]; SLC4A8 [PMID 2430951, 2477373, 2559024, 2838329, 8798450, 8833915 and 14 more]; SLC5A1 [PMID 1372904, 1415574, 2430951, 2477373, 2490366, 2559024 and 35 more]; SLC5A10 [PMID 1372904, 1415574, 2430951, 2477373, 2559024, 2838329 and 20 more]; SLC5A11 [PMID 1372904, 2430951, 2477373, 2559024, 2838329, 7537337 and 19 more]; SLC5A2 [PMID 1372904, 1415574, 2430951, 2477373, 2559024, 2838329 and 24 more]; SLC5A3 [PMID 1372904, 1415574, 2430951, 2477373, 2490366, 2559024 and 30 more]; SLC5A4 [PMID 1415574, 2430951, 2477373, 2559024, 2838329, 8798450 and 14 more]; SLC5A5 [PMID 1372904, 2430951, 2477373, 2490366, 2559024, 2838329 and 25 more]; SLC5A7 [PMID 2430951, 2477373, 2559024, 2838329, 8798450, 8833915 and 13 more]; SLC5A9 [PMID 1372904, 1415574, 2430951, 2477373, 2559024, 2838329 and 24 more]; SLC6A1 [PMID 2387399, 2430951, 2477373, 2559024, 2838329, 7874447 and 15 more]; SLC6A11 [PMID 2387399, 2430951, 2477373, 2559024, 2838329, 7874447 and 17 more].
ATP1B2 catalyses a step that follows the step catalysed by SLC6A12 [PMID 2430951, 2477373, 2559024, 2838329, 7589472, 7945388 and 15 more]; SLC6A13 [PMID 2387399, 2430951, 2477373, 2559024, 2838329, 7874447 and 15 more]; SLC6A18 [PMID 19478081]; SLC6A2 [PMID 2008212, 2430951, 2477373, 2559024, 2838329, 8798450 and 13 more]; SLC6A3 [PMID 2430951, 2477373, 2559024, 2838329, 8798450, 8833915 and 12 more]; SLC6A4 [PMID 2430951, 2477373, 2559024, 2838329, 7681602, 8798450 and 14 more]; SLC6A5 [PMID 2430951, 2477373, 2559024, 2838329, 8183239, 8798450 and 14 more]; SLC6A6 [PMID 1324004, 2206910, 2430951, 2477373, 2559024, 2838329 and 18 more]; SLC6A7 [PMID 2430951, 2477373, 2559024, 2838329, 7651355, 7945388 and 14 more]; SLC6A8 [PMID 2430951, 2477373, 2559024, 2838329, 7945388, 7953292 and 14 more]; SLC6A9 [PMID 2430951, 2477373, 2559024, 2838329, 8183239, 8798450 and 10 more]; SLC8A3 [PMID 1374913, 2430951, 2477373, 2559024, 2838329, 8021246 and 12 more]; SLC9A1 [PMID 2430951, 2477373, 2536298, 2559024, 2581505, 2838329 and 20 more]; SLC9A2 [PMID 2430951, 2477373, 2536298, 2559024, 2581505, 2838329 and 20 more]; SLC9A3 [PMID 2430951, 2477373, 2536298, 2559024, 2581505, 2838329 and 20 more]; SLC9A4 [PMID 2430951, 2477373, 2536298, 2559024, 2581505, 2838329 and 20 more]; SLC9A5 [PMID 2430951, 2477373, 2536298, 2559024, 2838329, 7631746 and 12 more]; SLC9A6; SLC9A7 [PMID 8833915, 9159180, 10456317, 11279194, 15522866]; SLC9A8 [PMID 8833915, 9159180, 10456317, 11279194, 15522866]; SLC9A9; SLC9C1; SLC9C2 [PMID 2430951, 2477373, 2536298, 2559024, 2838329, 7631746 and 12 more].
ATP1B2 catalyses a step that precedes the step catalysed by HCN1 [PMID 2430951, 2477373, 2559024, 2838329, 8798450, 8918259 and 64 more]; HCN2 [PMID 2430951, 2477373, 2559024, 2838329, 8798450, 8918259 and 64 more]; HCN3 [PMID 2430951, 2477373, 2559024, 2838329, 8798450, 8918259 and 64 more]; HCN4 [PMID 2430951, 2477373, 2559024, 2838329, 8798450, 8918259 and 64 more]; KCNA7 [PMID 2430951, 2477373, 2559024, 2838329, 8798450, 8918259 and 64 more]; KCNAB2 [PMID 2430951, 2477373, 2559024, 2838329, 8798450, 8918259 and 64 more]; KCND1 [PMID 2430951, 2477373, 2559024, 2838329, 8798450, 8918259 and 64 more]; KCNH2 [PMID 2430951, 2477373, 2559024, 2838329, 8798450, 8918259 and 64 more]; KCNH4 [PMID 2430951, 2477373, 2559024, 2838329, 8798450, 8918259 and 64 more]; KCNK10 [PMID 2430951, 2477373, 2559024, 2838329, 8798450, 8918259 and 64 more]; KCNK16 [PMID 2430951, 2477373, 2559024, 2838329, 8798450, 8918259 and 64 more]; KCNK2 [PMID 2430951, 2477373, 2559024, 2838329, 8798450, 8918259 and 64 more]; KCNK6 [PMID 2430951, 2477373, 2559024, 2838329, 8798450, 8918259 and 64 more]; KCNN2 [PMID 2430951, 2477373, 2559024, 2838329, 8798450, 8918259 and 64 more]; KCNN4 [PMID 2430951, 2477373, 2559024, 2838329, 8798450, 8918259 and 64 more]; KCNQ1 [PMID 2430951, 2477373, 2559024, 2838329, 8798450, 8918259 and 64 more]; KCNQ2 [PMID 2430951, 2477373, 2559024, 2838329, 8798450, 8918259 and 64 more]; MFSD4B [PMID 1415574, 2430951, 2477373, 2559024, 2838329, 8798450 and 14 more]; NALCN [PMID 1309946, 1325650, 2430951, 2477373, 2559024, 2838329 and 51 more]; SCLT1; SCN10A [PMID 1309946, 1325650, 2430951, 2477373, 2559024, 2838329 and 51 more]; SCN11A [PMID 1309946, 1325650, 2430951, 2477373, 2559024, 2838329 and 51 more]; SCN1A [PMID 1309946, 1325650, 2430951, 2477373, 2559024, 2838329 and 51 more]; SCN1B [PMID 1309946, 1325650, 2430951, 2477373, 2559024, 2838329 and 51 more]; SCN2A [PMID 1309946, 1325650, 2430951, 2477373, 2559024, 2838329 and 51 more].
ATP1B2 catalyses a step that precedes the step catalysed by SCN2B [PMID 1309946, 1325650, 2430951, 2477373, 2559024, 2838329 and 51 more]; SCN3A [PMID 1309946, 1325650, 2430951, 2477373, 2559024, 2838329 and 51 more]; SCN3B [PMID 1309946, 1325650, 2430951, 2477373, 2559024, 2838329 and 51 more]; SCN4A [PMID 1309946, 1325650, 2430951, 2477373, 2559024, 2838329 and 51 more]; SCN4B [PMID 1309946, 1325650, 2430951, 2477373, 2559024, 2838329 and 51 more]; SCN5A [PMID 1309946, 1325650, 2430951, 2477373, 2559024, 2838329 and 51 more]; SCN7A [PMID 1309946, 1325650, 2430951, 2477373, 2559024, 2838329 and 51 more]; SCN9A [PMID 1309946, 1325650, 2430951, 2477373, 2559024, 2838329 and 51 more]; SCNN1A [PMID 1309946, 1325650, 2430951, 2477373, 2559024, 2838329 and 51 more]; SCNN1B [PMID 1309946, 1325650, 2430951, 2477373, 2559024, 2838329 and 51 more]; SCNN1D [PMID 1309946, 1325650, 2430951, 2477373, 2559024, 2838329 and 51 more]; SCNN1G [PMID 1309946, 1325650, 2430951, 2477373, 2559024, 2838329 and 51 more]; SLC10A1 [PMID 2430951, 2477373, 2559024, 2838329, 8132774, 8798450 and 11 more]; SLC17A1 [PMID 2078500, 2430951, 2477373, 2559024, 2838329, 8288239 and 26 more]; SLC17A2 [PMID 8815811, 8833915, 9159180, 10456317, 12750889, 12759754 and 1 more]; SLC17A3 [PMID 8815811, 8833915, 9159180, 10456317, 12750889, 12759754 and 1 more]; SLC1A1 [PMID 2430951, 2477373, 2559024, 2838329, 7521911, 7791878 and 22 more]; SLC1A2 [PMID 2430951, 2477373, 2559024, 2838329, 7521911, 7791878 and 18 more]; SLC1A3 [PMID 2430951, 2477373, 2559024, 2838329, 7521911, 7791878 and 15 more]; SLC1A4 [PMID 8833915, 9159180, 10456317, 11824937, 14502423, 14530974]; SLC1A5 [PMID 8702519, 8833915, 9159180, 10456317, 14530974]; SLC1A6 [PMID 2430951, 2477373, 2559024, 2838329, 7521911, 7791878 and 18 more]; SLC20A1 [PMID 2078500, 2430951, 2477373, 2559024, 2838329, 8041748 and 28 more]; SLC20A2 [PMID 2078500, 2430951, 2477373, 2559024, 2838329, 8288239 and 23 more]; SLC23A1 [PMID 2430951, 2477373, 2559024, 2838329, 8798450, 8833915 and 18 more].
ATP1B2 catalyses a step that precedes the step catalysed by SLC23A2 [PMID 2430951, 2477373, 2559024, 2838329, 8798450, 8918259 and 11 more]; SLC24A1 [PMID 2430951, 2477373, 2559024, 2838329, 8798450, 8918259 and 14 more]; SLC28A2 [PMID 2430951, 2477373, 2559024, 2838329, 8798450, 8833915 and 21 more]; SLC34A1 [PMID 2078500, 2430951, 2477373, 2559024, 2838329, 8288239 and 19 more]; SLC34A2 [PMID 2078500, 2430951, 2477373, 2559024, 2838329, 8288239 and 32 more]; SLC34A3 [PMID 2078500, 2430951, 2477373, 2559024, 2838329, 8288239 and 28 more]; SLC38A1 [PMID 1348489, 1376926, 2430951, 2477373, 2559024, 2838329 and 25 more]; SLC38A2 [PMID 1348489, 2430951, 2477373, 2559024, 2838329, 7534987 and 25 more]; SLC38A5 [PMID 2430951, 2477373, 2559024, 2838329, 8798450, 8833915 and 14 more]; SLC44A1; SLC4A10 [PMID 2430951, 2477373, 2559024, 2838329, 8798450, 8833915 and 13 more]; SLC4A11; SLC4A5 [PMID 11788353]; SLC4A8 [PMID 2430951, 2477373, 2559024, 2838329, 8798450, 8833915 and 14 more]; SLC5A1 [PMID 1372904, 1415574, 2430951, 2477373, 2490366, 2559024 and 37 more]; SLC5A10 [PMID 1372904, 1415574, 2430951, 2477373, 2559024, 2838329 and 20 more]; SLC5A11 [PMID 1372904, 2430951, 2477373, 2559024, 2838329, 7537337 and 19 more]; SLC5A2 [PMID 1372904, 1415574, 2430951, 2477373, 2559024, 2838329 and 25 more]; SLC5A3 [PMID 1372904, 1415574, 2430951, 2477373, 2490366, 2559024 and 30 more]; SLC5A4 [PMID 1415574, 2430951, 2477373, 2559024, 2838329, 8798450 and 14 more]; SLC5A5 [PMID 1372904, 2430951, 2477373, 2490366, 2559024, 2838329 and 28 more]; SLC5A7 [PMID 2430951, 2477373, 2559024, 2838329, 8798450, 8833915 and 14 more]; SLC5A9 [PMID 1372904, 1415574, 2430951, 2477373, 2559024, 2838329 and 24 more]; SLC6A1 [PMID 2387399, 2430951, 2477373, 2559024, 2838329, 7874447 and 15 more]; SLC6A11 [PMID 2387399, 2430951, 2477373, 2559024, 2838329, 7874447 and 17 more].
ATP1B2 catalyses a step that precedes the step catalysed by SLC6A12 [PMID 2430951, 2477373, 2559024, 2838329, 7589472, 7945388 and 15 more]; SLC6A13 [PMID 2387399, 2430951, 2477373, 2559024, 2838329, 7874447 and 15 more]; SLC6A18 [PMID 19478081]; SLC6A2 [PMID 2008212, 2430951, 2477373, 2559024, 2838329, 8798450 and 14 more]; SLC6A3 [PMID 2430951, 2477373, 2559024, 2838329, 8798450, 8833915 and 14 more]; SLC6A4 [PMID 2430951, 2477373, 2559024, 2838329, 7681602, 8798450 and 14 more]; SLC6A5 [PMID 2430951, 2477373, 2559024, 2838329, 8183239, 8798450 and 15 more]; SLC6A6 [PMID 1324004, 2206910, 2430951, 2477373, 2559024, 2838329 and 18 more]; SLC6A7 [PMID 2430951, 2477373, 2559024, 2838329, 7651355, 7945388 and 14 more]; SLC6A8 [PMID 2430951, 2477373, 2559024, 2838329, 7945388, 7953292 and 14 more]; SLC6A9 [PMID 2430951, 2477373, 2559024, 2838329, 8183239, 8798450 and 10 more]; SLC8A3 [PMID 1374913, 2430951, 2477373, 2559024, 2838329, 8021246 and 12 more]; SLC9A1 [PMID 2430951, 2477373, 2536298, 2559024, 2581505, 2838329 and 20 more]; SLC9A2 [PMID 2430951, 2477373, 2536298, 2559024, 2581505, 2838329 and 20 more]; SLC9A3 [PMID 2430951, 2477373, 2536298, 2559024, 2581505, 2838329 and 20 more]; SLC9A4 [PMID 2430951, 2477373, 2536298, 2559024, 2581505, 2838329 and 20 more]; SLC9A5 [PMID 2430951, 2477373, 2536298, 2559024, 2838329, 7631746 and 12 more]; SLC9A6; SLC9A7 [PMID 8833915, 9159180, 10456317, 11279194, 15522866]; SLC9A8 [PMID 8833915, 9159180, 10456317, 11279194, 15522866]; SLC9A9; SLC9C1 [PMID 2430951, 2477373, 2559024, 2838329, 8798450, 8918259 and 8 more]; SLC9C2 [PMID 2430951, 2477373, 2536298, 2559024, 2838329, 7631746 and 12 more].
ATP1B2 controls transport of the chemical potassium(1+) [PMID 2430951, 2477373, 2559024, 2838329, 8798450, 8833915 and 10 more]; sodium(1+) [PMID 2430951, 2477373, 2559024, 2838329, 8798450, 8918259 and 7 more].